# yraG to yraD operon

Organism: Bacillus subtilis 168
Source: SubtiWiki

Genes in order:
1. yraG (BSU_26950): unknown
2. yraF (BSU_26960): unknown
3. adhB (BSU_26970): unknown
4. yraE (BSU_26980): unknown
5. yraD (BSU_26990): unknown

Sigma factor: sigG
